Mitochondrial electron transport chain, disrupted leads to Increase, Reactive oxygen species
Key event relationship 3493, AOP-Wiki
Upstream event: Mitochondrial electron transport chain, disrupted
Downstream event: Increase, Reactive oxygen species

Part of:
- Calcium-mediated neuronal ROS production and energy imbalance (AOP 26)